Simplified scheme of the ergosterol-implicated biosynthesis pathways (Raimondi et al
Chemical profiling of volatile compounds of the essential oil of grey-leaved rockrose (Cistus albidus L.) and its antioxidant, anti-inflammatory, antibacterial, antifungal, and anticancer activity in vitro and in silico
. Amine Elbouzidi, et al. Front Chem. 2024;12(NA). PMC10905769, F8

Simplified scheme of the ergosterol-implicated biosynthesis pathways (Raimondi et al., 2019; Prajapati et al., 2022). Isopentyl-PP: isopentyl pyrophosphate; Dimethylallyl-PP: dimethylallyl pyrophosphate; Geranyl-PP: geranyl pyrophosphate; Farnesyl-PP: farnesyl pyrophosphate; SQS inhibitors: squalene synthase inhibitors; OSC inhibitors: oxidosqualene cyclase inhibitors; CYP51: Cytochrome P450 alpha-sterol demethylase. Yellow star indicates the targeted enzyme within this study
